Transport systems of one family in the Transporter Classification Database (Pore-Forming Toxins (Proteins and Peptides)).

Bacillus anthracis protective antigen (PA). Many cationic compounds inhibit in nM - mM concentration ranges (Yamini et al. 2016). Both symmetry and size of cyclodextrin inhibitors and the toxin pore are important for effective inhibition (Yannakopoulou et al., 2011). A cryo electron microscopic structure of the anthrax protective antigen translocon and the N-terminal domain of anthrax lethal factor (aLF) inserted into a nanodisc model lipid bilayer has been solved revealing a cap, a narrow stalk and a transmembrane channel (Gogol et al. 2013). Poly(amindo)amine (PAMAM) dentrimers block activity (Förstner et al. 2014). The 3-d structure of PA, showing the channel and the φ-clamp, and providing information about the multi-step mechanism by which low pH is sensed and the membrane-spanning channel is formed has been published (Jiang et al. 2015). The export of the lethal factor and edema factor from the endosome into the host cytosol is dependent on the proton motive force (pmf) (Krantz et al. 2006; Colby and Krantz 2015). Translocation of anthrax toxin's lethal factor is initiated by entry of its N terminus into the protective antigen channel (Zhang et al. 2004). The endopeptidase activity of anthrax lethal factor (aLF) prevents the destruction of B.anthracis spores intracellularly by host macrophages, meanwhile disabling the signaling pathways extracellularly that leads to host lethality. This activity has been used for nanopore detection (Li et al. 2022).
  Example: PA of Bacillus anthracis [Gram-positive bacteria]
  Substrates: molecule
  Protein: pagA (P13423) - Protective antigen - Bacillus anthracis - 1 TMS - Secreted
  Structures: 1ACC, 1T6B, 1TX5, 1TZN, 1TZO, 1V36, 3ETB, 3INO, 3J9C, 3KWV, 3MHZ, 3Q8A, 3Q8B, 3Q8C, 3Q8E, 3Q8F, 3TEW, 3TEX, 3TEY, 3TEZ, 4EE2, 4H2A, 4NAM, 5FR3, 6PSN, 6UZB, 6UZD, 6UZE
  PMIDs: 3148491, 10197996, 10899854, 10515943, 12004073, 12067380, 14985634, 1651334, 8051159, 11207581, 8300513, 12606539, 14507921, 7961869, 10085028, 11178978, 11554763, 11356563, 11222612, 11113126, 12117959, 14623961, 12771151, 9039918, 15243628, 15326297, 11544370

C2II channel-forming toxin component. Channel-formation is inhibited by azolopyridinium salts (Bronnhuber et al. 2014).
  Example: C2II of Clostridium botulinum [Gram-positive bacteria]
  Substrates: molecule
  Protein: O86171 - C2 toxin (Component-II) -   - Secreted
  Structures: 2J42
  PMIDs: 8645309, 9659689

Iota toxin component Ib Gram-positive bacteriaIotatoxin Ib of Clostridium perfringens
  Substrates: molecule
  Protein: Q46221 - Iota toxin component Ib - Clostridium perfringens - Secreted
  Structures: 6KLO, 6KLW, 6KLX
  PMIDs: 8225592

The Vegetative insecticidal protein 1A (Vip1)
  Example: Vip1 of Bacillus thuringiensis [Firmicutes]
  Substrates: molecule
  Protein: F8V2N8 - Vip1 protein - Bacillus thuringiensis - 1 TMS

The vegetative insecticidal protein 1A (Vip1A) (96aas)
  Example: Vip1A of Bacillus thuringiensis [Firmicutes]
  Substrates: molecule
  Protein: B2LWZ1 - Vegetative insecticidal protein 1A - Bacillus thuringiensis - 1 TMS

Clostridium spiroforme toxin component Sb (Sbs) of 879 aas.
  Substrates: molecule
  Protein: O06498 - Sb component - [Clostridium] spiroforme - 1 TMS

Clostridium spirofore toxin component Sa (Sas) of 459 aas.
  Example: Sas of Clostridium spirofore [Firmicutes]
  Substrates: molecule
  Protein: YBZ31574.1 - Clostridium

The entry described above is The Channel-forming Bacillus anthracis Protective Antigen (BAPA) Family (TC 1.C.42).